Left side:
- L-valine [L-valine zwitterion]: CHEBI:57762; formula C5H11NO2, charge 0; SMILES CC(C)[C@H]([NH3+])C(=O)[O-]
- reduced [NADPH--hemoprotein reductase]: GENERIC:11964; reactive part FMNH2 (CHEBI:57618)
- O2 [dioxygen]: CHEBI:15379; formula O2, charge 0; SMILES O=O
Right side:
- N-hydroxy-L-valine [N-hydroxy-L-valinate]: CHEBI:61140; formula C5H10NO3, charge -1; SMILES CC(C)[C@H](NO)C(=O)[O-]
- oxidized [NADPH--hemoprotein reductase]: GENERIC:11965; reactive part FMN (CHEBI:58210)
- H2O [water]: CHEBI:15377; formula H2O, charge 0; SMILES O
- 2 x H(+) [hydron]: CHEBI:15378; formula H, charge 1; SMILES [H+]
Reaction SMILES (left to right): CC(C)[C@H]([NH3+])C(=O)[O-].CC1=C(C)C=C2C(=C1)NC1=C(NC(=O)NC1=O)N2C[C@H](O)[C@H](O)[C@H](O)COP(=O)([O-])[O-].O=O>>CC(C)[C@H](NO)C(=O)[O-].CC1=C(C)C=C2C(=C1)/N=C1/C(=O)[N-]C(=O)N=C1N2C[C@H](O)[C@H](O)[C@H](O)COP(=O)([O-])[O-].[H]O[H].[H+].[H+]
Status: approved, chemically balanced.

Enzymes curated in Swiss-Prot (4 proteins, 2 organisms):
- Lotus japonicus (Lotus corniculatus var. japonicus): CYP79D4, Isoleucine N-monooxygenase 2 (Q6J540; curator inference; PMID:15122013); CYP79D3, Isoleucine N-monooxygenase 1 (Q6J541; curator inference; PMID:15122013)
- Manihot esculenta (Cassava) (Jatropha manihot): CYP79D2, Valine N-monooxygenase 2 (Q9M7B7; curator inference; PMID:10636899); CYP79D1, Valine N-monooxygenase 1 (Q9M7B8; curator inference; PMID:10636899)

Literature: PMID:10636899, PMID:15122013

These participants make up RHEA:30491: L-valine + reduced [NADPH--hemoprotein reductase] + O2 = N-hydroxy-L-valine + oxidized [NADPH--hemoprotein reductase] + H2O + 2 H(+)
Cross-references: MetaCyc RXN-5063; KEGG R10031
Comment: RHEA:30491 part of RHEA:28606
